Thermobiszeaxanthin-13-13
KEGG compound C15959

## Properties
Formula: C78H124O14
Exact mass: 1284.8991
Mol weight: 1285.81

## Classification
Lipids > PR  Prenol lipids > PR01 Isoprenoids > PR0107 C40 isoprenoids (tetraterpenes)

## Cross-references
PubChem: 47205272
LIPIDMAPS: LMPR01070110
NIKKAJI: J2.799.776G
